MAPK8: pathway-derived functional interactions
Reactome functional interaction network. Organism: Homo sapiens.

MAPK8 acts on [activation, catalysis] ATF2, BAD, BCL2, BCL2L11.
MAPK8 acts on [activation, inhibition] LYN.
MAPK8 acts on [activation, same complex, same reaction, shared input] TP53.
MAPK8 acts on [activation, same complex, shared input] RARA.
MAPK8 acts on [activation] AR, FOS, FOXO4, HNF4A, JUND, NFATC2, RXRA.
MAPK8 acts on [catalysis] BMF, DYNLL1, DYNLL2, ELK1, STAT1, STAT3.
MAPK8 acts on and is inhibited (-) by [activation, inhibition] CSNK2A1, FCER1A, FCER1G, IGHE, MS4A2, NR3C1, SYK.
MAPK8 inhibits (-) [inhibition, same reaction] MAPK3.
MAPK8 is acted on by [activation, catalysis, same complex] MAP2K7.
MAPK8 is acted on by [activation, catalysis] MAGED1, MAP2K4, MAP3K1, NGF, NGFR, RAC1, TRAF6, WNT5A.
MAPK8 is acted on by [activation, same reaction] BTK.
MAPK8 is acted on by [activation] ANGPT1, APP, BCAR1, BDNF, CD40, CD40LG, CDC42, CRK, DOK1, DUSP2, DUSP4, DUSP6, DUSP8, EDN1, EDNRA, EPO, EPOR, ERBB2, ERBB3, FLNA, FZD2, GAB1, GDNF, GFRA1, GNA11, GNA14, GNA15, GNAI1, GNAI2, GNAI3, GNAO1, GNAQ, GNAZ, GPC3, HGF, IL18, IL18R1, IL18RAP, IL2, IL2RA, IL2RB, IL2RG, JAK1, JAK3, KIF15, KIT, KITLG, LCK, MAP2K6, MET, NCK1, NPM1, NRG1, NUMA1 VARIANT PROTEIN, PRKCB, PRKCQ, PRKCZ, PTK2B, RALA, RALB, RASA1, RET, ROR2, S1PR2, SDC2, SHC1, SORT1, SP1, SRC, TEK, TRAF2, TRAF3, ZNF274.
MAPK8 is acted on by [catalysis] DVL2, FZD7, ITGB3BP, MAP3K2, MAP3K3.
MAPK8 is functionally linked, without direction, to [activation, catalysis, inhibition] JUN.
MAPK8 is functionally linked, without direction, to [activation, inhibition] IL1RAPL1.
MAPK8 is functionally linked, without direction, to [predicted, same complex] MAPK8IP1.
MAPK8 is functionally linked, without direction, to [same complex, shared input] APBB1, ATM, DAB1, FYN, H2AX, H3-4, H4C1, KAT5, LRP8, MRE11, NBN, NFATC1, RAD50, RELN.
MAPK8 is functionally linked, without direction, to [same complex] ARHGEF2, MAP3K11, RPA1, TAF1.
MAPK8 is functionally linked, without direction, to [same reaction] ATF1, B2M, CCNA2, CD247, CD3D, CD3E, CD3G, CD8A, CD8B, CDK2, HLA-A, MAPK14, TRAV3, TRB.
MAPK8 is functionally linked, without direction, to [shared input] CALM3.
MAPK8 is inhibited by (-) [inhibition] DUSP10, IL1F10.